Pathway figure: After activation of the S subunit protein on the COVID-19 surface by transmembrane protease serine 2 (TMPRSS2), the virus binds to the Angiotensin-converting enzyme 2 (ACE2) receptor and infects the host cell through endocytosis
Paper: Mesenchymal stem cell alongside exosomes as a novel cell-based therapy for COVID-19: A review study. Meruyert Dauletova, et al. Clin Immunol. 2021 Mar 6 ;226:108712-108712. PMC7935675, F1
Automatic matches of the figure's words to Homo sapiens gene names (unchecked): ACE, ACE2, ATR, TMPRSS2, ADAM17
Automatic matches of the figure's words to Mus musculus gene names (unchecked): Ce2, Ang2, Ang5, Ang6, Ang3, Ang4, Ace, Ace2, Atr, Tmprss2, Adam17

Caption: After activation of the S subunit protein on the COVID-19 surface by transmembrane protease serine 2 (TMPRSS2), the virus binds to the Angiotensin-converting enzyme 2 (ACE2) receptor and infects the host cell through endocytosis. ACE2 is also separated from the cell membrane by A disintegrin and metalloproteinase 17 (ADAM17), and change to the soluble form of ACE2 that prevents the virus binding to ACE2 receptor in the host cell membrane and would have useful effects of defense against lung damage but not infection with COVID-19. Another important function of Angiotensin-converting enzyme (ACE) is controlling organ injury and inflammation via the renin-angiotensin system. Briefly, another important function of ACE is controlling organ injury and inflammation via the renin-angiotensin system. Angiotensin-converting enzyme (ACE) transform angiotensin type I (Ang I) to angiotensin type II (Ang II), and Ang II intracellular signaling pathway causes inflammation as well as organ injury through the type 1 of Ang II receptor (ATR I) and has reverse effects through the type 2 of Ang II receptor (ATR II). Angiotensin-converting enzyme 2 (ACE2) converts Ang I to Ang- [, , , , , , , , ] and Ang II to Ang- [, , , , , , ]. Ang- [, , , , , , ] blocks the effects of inflammation via the Mas receptor.
